Pathway: xylan degradation
Organism: Pyricularia grisea (Crabgrass-specific blast fungus) (Magnaporthe grisea)

Class: Glycan degradation

Member: Endo-1,4-beta-xylanase 1, gene XYL1, UniProt P0CT48, EC 3.2.1.8
  Endohydrolysis of (1->4)-beta-D-xylosidic linkages in xylans. PMID:8589407
  Location: Secreted
  Function: Endo-1,4-beta-xylanase involved in the hydrolysis of xylan, a major structural heterogeneous polysaccharide found in plant biomass representing the second most abundant polysaccharide in the biosphere, after cellulose. Accounts for approximately 70 percent of the endoxylanase activity in the culture filtrate.
Member: Endo-1,4-beta-xylanase 2, gene XYL2, UniProt Q01176, EC 3.2.1.8
  Endohydrolysis of (1->4)-beta-D-xylosidic linkages in xylans. PMID:8589407
  Location: Secreted
  Function: Endo-1,4-beta-xylanase involved in the hydrolysis of xylan, a major structural heterogeneous polysaccharide found in plant biomass representing the second most abundant polysaccharide in the biosphere, after cellulose. Accounts for approximately 70 percent of the endoxylanase activity in the culture filtrate.
Member: Endo-1,4-beta-xylanase 3, gene XYL3, UniProt Q92244, EC 3.2.1.8
  Endohydrolysis of (1->4)-beta-D-xylosidic linkages in xylans.
  Location: Secreted
  Function: Endo-1,4-beta-xylanase involved in the hydrolysis of xylan, a major structural heterogeneous polysaccharide found in plant biomass representing the second most abundant polysaccharide in the biosphere, after cellulose.
Member: Endo-1,4-beta-xylanase 4, gene XYL4, UniProt Q92245, EC 3.2.1.8
  Endohydrolysis of (1->4)-beta-D-xylosidic linkages in xylans.
  Location: Secreted
  Function: Endo-1,4-beta-xylanase involved in the hydrolysis of xylan, a major structural heterogeneous polysaccharide found in plant biomass representing the second most abundant polysaccharide in the biosphere, after cellulose.
Member: Endo-1,4-beta-xylanase 5, gene XYL5, UniProt Q8J1Y4, EC 3.2.1.8
  Endohydrolysis of (1->4)-beta-D-xylosidic linkages in xylans.
  Location: Cell membrane; Lipid-anchor, GPI-anchor. Secreted
Member: Endo-1,4-beta-xylanase 6, gene XYL6, UniProt Q8NJ73, EC 3.2.1.8
  Endohydrolysis of (1->4)-beta-D-xylosidic linkages in xylans. PMID:16461639
  Location: Secreted
